Equation: L-tryptophyl-[protein] + a di-trans,poly-cis-dolichyl beta-D-mannosyl phosphate = 2-C-(alpha-D-mannosyl)-L-tryptophyl-[protein] + a di-trans,poly-cis-dolichyl phosphate + H(+)
Left side:
- L-tryptophyl-[protein]: GENERIC:15365; reactive part L-tryptophan residue (CHEBI:29954)
- a di-trans,poly-cis-dolichyl beta-D-mannosyl phosphate: POLYMER:19501; formula C26H46O9P(C5H8)n-1, charge (-1)(0)n-1; polymer of CHEBI:58211
Right side:
- 2-C-(alpha-D-mannosyl)-L-tryptophyl-[protein]: GENERIC:18864; reactive part C-alpha-D-mannosyl-L-tryptophyl residue (CHEBI:195646)
- a di-trans,poly-cis-dolichyl phosphate: POLYMER:19498; formula C20H35O4P(C5H8)n-1, charge (-2)(0)n-1; polymer of CHEBI:57683
- H(+) [hydron]: CHEBI:15378; formula H, charge 1; SMILES [H+]
Status: approved, chemically balanced.

Enzymes curated in Swiss-Prot (6 proteins, 4 organisms):
- Homo sapiens (Human): DPY19L1 (Q2PZI1; physiological direction left-to-right; by similarity); DPY19L3 (Q6ZPD9; physiological direction left-to-right; experimental; PMID:26764097, PMID:29405629)
- Mus musculus (Mouse): Dpy19l1 (A6X919; physiological direction left-to-right; experimental; PMID:28202721); Dpy19l3 (Q71B07; physiological direction left-to-right; experimental; PMID:28202721)
- Pongo abelii (Sumatran orangutan) (Pongo pygmaeus abelii): DPY19L3 (Q5RCJ4; physiological direction left-to-right; by similarity)
- Rattus norvegicus (Rat): Dpy19l1 (D4AD75; physiological direction left-to-right; by similarity)

Literature: PMID:34500691, PMID:26764097, PMID:23562325, PMID:7947762

Enzyme classification: EC 2.4.1.401, Transferases; Glycosyltransferases; Hexosyltransferases
Rhea entry RHEA:77219.
